MNXR199661: reaction in the MetaNetX namespace

Reaction: S-adenosyl-L-homocysteine + H(+) + 20-O-Methyl-19-chloroproansamitocin = S-adenosyl-L-methionine + 19-Chloroproansamitocin
Mass and charge balanced.
Compounds:
- S-adenosyl-L-homocysteine (MNXM1102167; chebi:57856), C14H20N6O5S, charge 0, SMILES NC1=NC=NC2=C1N=CN2[C@@H]1O[C@H](CSCC[C@H]([NH3+])C(=O)[O-])[C@@H](O)[C@H]1O
- H(+) (MNXM1; mnx:PROTON), H, charge 1, SMILES [H+]
- 20-O-Methyl-19-chloroproansamitocin (MNXM9900; keggC:C20135), C26H34ClNO6, charge 0, SMILES COC1=CC2=CC(=C1Cl)NC(=O)C[C@H](O)/C(C)=C/[C@H](C)[C@@H](O)CC(=O)[C@H](OC)/C=C/C=C(\C)C2
- S-adenosyl-L-methionine (MNXM1363767; chebi:59789), C15H23N6O5S, charge 1, SMILES C[S+](CC[C@H]([NH3+])C(=O)[O-])C[C@H]1O[C@@H](N2C=NC3=C2N=CN=C3N)[C@H](O)[C@@H]1O
- 19-Chloroproansamitocin (MNXM9725; chebi:181386), C25H32ClNO6, charge 0, SMILES CO[C@@H]1/C=C/C=C(\C)CC2=CC(=C(Cl)C(O)=C2)NC(=O)C[C@H](O)/C(C)=C/[C@H](C)[C@@H](O)CC1=O

The same reaction in each source database:
- MetaCyc RXN-22935: S-adenosyl-L-methionine + 19-chloroproansamitocin => S-adenosyl-L-homocysteine + 20-O-methyl-19-chloroproansamitocin + H+
